Proposed biosynthetic pathway for expansinine (1)
Expansinine, a novel indole alkaloid–ergosteroid conjugate from the endophytic fungus Penicillium expansum of Aconitum carmichaelii†. Chenzhe Li, et al. RSC Adv. 2025 May 2;15(18). PMC12046505, F6
